A biochemical reaction

Equation:
ATP + beta-D-Fructose 6-phosphate <=> ADP + beta-D-Fructose 1,6-bisphosphate

Compounds:
- ATP (C00002, C10H16N5O13P3)
- ADP (C00008, C10H15N5O10P2)
- beta-D-Fructose 6-phosphate (C05345, C6H13O9P)
- beta-D-Fructose 1,6-bisphosphate (C05378, C6H14O12P2)

Substrate-product pairs:
- ATP / ADP (RC00002)
- beta-D-Fructose 6-phosphate / beta-D-Fructose 1,6-bisphosphate (RC00017)

This reaction is ATP:D-fructose-6-phosphate 1-phosphotransferase.
KEGG reaction R04779

Enzymes:
- 6-phosphofructokinase (EC 2.7.1.11)

Orthologs:
- 6-phosphofructokinase 1 (pfkA, PFK, K00850): human PFKL, PFKM, PFKP; budding yeast PFK1, PFK2; Arabidopsis PFK5, PFK3, PFK1, PFK6, PFK2, PFK7, PFK4; E. coli pfkA
- 6-phosphofructokinase 2 (pfkB, K16370): E. coli pfkB
- ATP-dependent phosphofructokinase / diphosphate-dependent phosphofructokinase (pfk, pfp, K21071)
- 6-phosphofructokinase (PFK9, K24182)
